A KEGG ortholog group

[Pathways]
Viral genome structure (map03230)

[Functional classification]
KEGG Orthology (KO) > Brite Hierarchies > Viral protein families > Viral proteins
KEGG Orthology (KO) > Brite Hierarchies > Viral protein families > Viral fusion proteins
Viral proteins > +ssRNA viruses > Coronavirus
Viral fusion proteins > Class I fusion proteins > Coronaviridae
Virus entry [br03220.html] > Viral entry protein - human receptor protein interactions
Virus entry: animal viruses [br03222.html] > Entry protein - receptor protein interactions

Name of this ortholog: MERS coronavirus spike glycoprotein
KEGG ortholog K24324
Symbol: S

[References]
van Boheemen S et al. Genomic characterization of a newly discovered coronavirus associated with acute respiratory distress syndrome in humans. MBio 3:e00473-12 (2012) doi:10.1128/mBio.00473-12
Raj VS et al. Dipeptidyl peptidase 4 is a functional receptor for the emerging human coronavirus-EMC. Nature 495:251-4 (2013) doi:10.1038/nature12005
